Organism: Bos taurus
Source: CORUM 5.0

Subunits:
ATP6V0A1
ATP6V0C
ATP6V0D1
ATP6V1A
ATP6V1B2
ATP6V1C1
ATP6V1D
ATP6V1E1
ATP6V1F
ATP6V1G1
ATP6V1H

Complex: Vacuolar ATPase